Transcription factor: Irf7 (interferon regulatory factor 7)
Species: Mus musculus
Database: TRRUST v2
Content: regulatory links found by sentence-based text mining and checked by hand

Activated targets (3):
- H4c14 (H4 clustered histone 14): PMID 11278666
- Ifna (interferon alpha complex region): PMID 12453636
- Ifna1 (interferon alpha 1): PMID 11162841

Targets, direction not stated (4):
- Ifna4 (interferon alpha 4): PMID 16380379
- Ifnb1 (interferon beta 1, fibroblast): PMID 21596780, 9877175
- Ifnl3 (interferon lambda 3): PMID 25355870
- Nr1h4 (nuclear receptor subfamily 1, group H, member 4): PMID 23372731
